Relations of Homo sapiens KDM7A in Comparative Toxicogenomics Database, through Pathway Commons
Pathway Commons computed the links between genes from records about chemicals. Many just mean that two genes share a chemical or a treatment in the cited papers.

KDM7A has its expression controlled by NOG [PMID 27188386]; PIK3CA [PMID 20453058].
KDM7A has its state changed by AQP7 [PMID 11972053, 32406909]; AQP9 [PMID 11972053, 19341753, 32406909]; AS3MT [PMID 28537708, 32406909]; CTSL [PMID 23968587, 32406909]; GSTO1 [PMID 16930657, 32406909]; PNP [PMID 12928150, 19248796, 32406909]; SLCO1B1 [PMID 16479312, 32406909].
KDM7A is affected by 2,3,7,8-tetrachlorodibenzodioxine [PMID 20106945, 21632981]; Arsenic Trioxide [PMID 26705709]; BKM120 [PMID 36139627]; Copper [PMID 20971185]; Didecyldimethylammonium [PMID 32763356]; FR900359 [PMID 37730182]; N(alpha)-methyl-L-tryptophan [PMID 31054353]; Nicotine [PMID 16949557]; Resveratrol [PMID 23557933]; S-(1,2-dichlorovinyl)-L-cysteine [PMID 33725128]; Silver [PMID 26014281]; Zinc deficiency [PMID 18593933]; all-trans-retinoic acid [PMID 33167477]; alpha phellandrene [PMID 25075043]; aristolochic acid A [PMID 33212167]; arsenite(3-) [PMID 32406909]; benzo[a]pyrene [PMID 20106945, 21632981]; benzo[e]pyrene [PMID 30157460]; bisphenol A [PMID 31601247]; cannabidiol [PMID 33244087]; carbamazepine [PMID 25979313]; cyclosporin A [PMID 20106945, 21632981, 25562108]; dioxygen [PMID 22629407, 24236059]; dorsomorphin [PMID 27188386]; doxorubicin [PMID 29803840].
KDM7A is affected by entinostat [PMID 27188386]; ethanol [PMID 23378141]; folic acid [PMID 23378141, 24657277]; leflunomide [PMID 28988120]; methapyrilene [PMID 30157460]; methotrexate [PMID 24657277]; mono(2-ethylhexyl) phthalate [PMID 36695872]; naphthoquinone [PMID 23811387]; nickel atom [PMID 24768652, 25583101]; nickel dichloride [PMID 21455298]; niclosamide [PMID 36318118]; nitric oxide [PMID 23546878]; paracetamol [PMID 21420995, 29067470]; perfluorononanoic acid [PMID 32588087]; phenylmercury acetate [PMID 26272509, 27188386]; rotenone [PMID 32178731]; silicon dioxide [PMID 25895662]; sodium arsenite [PMID 34032870]; sotorasib [PMID 36139627]; sunitinib [PMID 31533062]; trametinib [PMID 36139627]; valproic acid [PMID 23179753, 27188386, 29154799, 29427782].
KDM7A is in a complex with G3BP1.